bisphenol A (part 2 of 8)
Ovis aries, Comparative Toxicogenomics Database, MeSH C006780

- [[Biotin co-treated with Pantothenic Acid co-treated with INS protein co-treated with Dexamethasone co-treated with 1-Methyl-3-isobutylxanthine co-treated with Rosiglitazone] results in increased susceptibility to bisphenol A] which results in decreased expression of BCL7A mRNA (PMID 35504463)
- 4-phenylbutyric acid inhibits the reaction [bisphenol A results in increased expression of BECN1 mRNA] (PMID 37691111)
- Chloroquine inhibits the reaction [bisphenol A results in increased expression of BECN1 mRNA] (PMID 36841186)
- Chloroquine inhibits the reaction [bisphenol A results in increased expression of BECN1 protein] (PMID 36841186)
- Sirolimus promotes the reaction [bisphenol A results in increased expression of BECN1 mRNA] (PMID 36841186)
- Sirolimus promotes the reaction [bisphenol A results in increased expression of BECN1 protein] (PMID 36841186)
- Tunicamycin promotes the reaction [bisphenol A results in increased expression of BECN1 mRNA] (PMID 37691111)
- [[Biotin co-treated with Pantothenic Acid co-treated with INS protein co-treated with Dexamethasone co-treated with 1-Methyl-3-isobutylxanthine co-treated with Rosiglitazone] results in increased susceptibility to bisphenol A] which results in decreased expression of BEND7 mRNA (PMID 35504463)
- [[Biotin co-treated with Pantothenic Acid co-treated with INS protein co-treated with Dexamethasone co-treated with 1-Methyl-3-isobutylxanthine co-treated with Rosiglitazone] results in increased susceptibility to bisphenol A] which results in decreased expression of BHLHE40 mRNA (PMID 35504463)
- [[Biotin co-treated with Pantothenic Acid co-treated with INS protein co-treated with Dexamethasone co-treated with 1-Methyl-3-isobutylxanthine co-treated with Rosiglitazone] results in increased susceptibility to bisphenol A] which results in decreased expression of BICD1 mRNA (PMID 35504463)
- [bisphenol A co-treated with FSHB protein] results in decreased expression of BMPR1B mRNA (PMID 25778539)
- [[Biotin co-treated with Pantothenic Acid co-treated with INS protein co-treated with Dexamethasone co-treated with 1-Methyl-3-isobutylxanthine co-treated with Rosiglitazone] results in increased susceptibility to bisphenol A] which results in decreased expression of BMPR2 mRNA (PMID 35504463)
- [[Biotin co-treated with Pantothenic Acid co-treated with INS protein co-treated with Dexamethasone co-treated with 1-Methyl-3-isobutylxanthine co-treated with Rosiglitazone] results in increased susceptibility to bisphenol A] which results in decreased expression of BNC2 mRNA (PMID 35504463)
- [[Biotin co-treated with Pantothenic Acid co-treated with INS protein co-treated with Dexamethasone co-treated with 1-Methyl-3-isobutylxanthine co-treated with Rosiglitazone] results in increased susceptibility to bisphenol A] which results in decreased expression of BNIP3 mRNA (PMID 35504463)
- [[Biotin co-treated with Pantothenic Acid co-treated with INS protein co-treated with Dexamethasone co-treated with 1-Methyl-3-isobutylxanthine co-treated with Rosiglitazone] results in increased susceptibility to bisphenol A] which results in decreased expression of BRAF mRNA (PMID 35504463)
- [[Biotin co-treated with Pantothenic Acid co-treated with INS protein co-treated with Dexamethasone co-treated with 1-Methyl-3-isobutylxanthine co-treated with Rosiglitazone] results in increased susceptibility to bisphenol A] which results in decreased expression of BTBD3 mRNA (PMID 35504463)
- [[Biotin co-treated with Pantothenic Acid co-treated with INS protein co-treated with Dexamethasone co-treated with 1-Methyl-3-isobutylxanthine co-treated with Rosiglitazone] results in increased susceptibility to bisphenol A] which results in decreased expression of C15H11ORF42 mRNA (PMID 35504463)
- [[Biotin co-treated with Pantothenic Acid co-treated with INS protein co-treated with Dexamethasone co-treated with 1-Methyl-3-isobutylxanthine co-treated with Rosiglitazone] results in increased susceptibility to bisphenol A] which results in decreased expression of C1H21ORF91 mRNA (PMID 35504463)
- [[Biotin co-treated with Pantothenic Acid co-treated with INS protein co-treated with Dexamethasone co-treated with 1-Methyl-3-isobutylxanthine co-treated with Rosiglitazone] results in increased susceptibility to bisphenol A] which results in decreased expression of CADM2 mRNA (PMID 35504463)
- [[Biotin co-treated with Pantothenic Acid co-treated with INS protein co-treated with Dexamethasone co-treated with 1-Methyl-3-isobutylxanthine co-treated with Rosiglitazone] results in increased susceptibility to bisphenol A] which results in decreased expression of CAMTA1 mRNA (PMID 35504463)
- [[Biotin co-treated with Pantothenic Acid co-treated with INS protein co-treated with Dexamethasone co-treated with 1-Methyl-3-isobutylxanthine co-treated with Rosiglitazone] results in increased susceptibility to bisphenol A] which results in decreased expression of CARD11 mRNA (PMID 35504463)
- 4-phenylbutyric acid inhibits the reaction [bisphenol A results in increased expression of CASP3 mRNA] (PMID 37691111)
- 4-phenylbutyric acid inhibits the reaction [bisphenol A results in increased expression of CASP3 protein] (PMID 37691111)
- bisphenol A results in increased expression of and results in increased activity of CASP3 protein (PMID 36841186)
- Chloroquine promotes the reaction [bisphenol A results in increased expression of CASP3 mRNA] (PMID 36841186)
- Chloroquine promotes the reaction [bisphenol A results in increased expression of CASP3 protein] (PMID 36841186)
- Sirolimus inhibits the reaction [bisphenol A results in increased expression of CASP3 mRNA] (PMID 36841186)
- Sirolimus inhibits the reaction [bisphenol A results in increased expression of CASP3 protein] (PMID 36841186)
- Tunicamycin promotes the reaction [bisphenol A results in increased expression of CASP3 mRNA] (PMID 37691111)
- Tunicamycin promotes the reaction [bisphenol A results in increased expression of CASP3 protein] (PMID 37691111)
- 4-phenylbutyric acid inhibits the reaction [bisphenol A results in increased expression of CASP8 mRNA] (PMID 37691111)
- Chloroquine promotes the reaction [bisphenol A results in increased expression of CASP8 mRNA] (PMID 36841186)
- Sirolimus inhibits the reaction [bisphenol A results in increased expression of CASP8 mRNA] (PMID 36841186)
- Tunicamycin promotes the reaction [bisphenol A results in increased expression of CASP8 mRNA] (PMID 37691111)
- 4-phenylbutyric acid inhibits the reaction [bisphenol A results in increased expression of CASP9 mRNA] (PMID 37691111)
- Chloroquine promotes the reaction [bisphenol A results in increased expression of CASP9 mRNA] (PMID 36841186)
- Sirolimus inhibits the reaction [bisphenol A results in increased expression of CASP9 mRNA] (PMID 36841186)
- Tunicamycin promotes the reaction [bisphenol A results in increased expression of CASP9 mRNA] (PMID 37691111)
- 4-phenylbutyric acid inhibits the reaction [bisphenol A results in decreased expression of CAT mRNA] (PMID 37691111)
- 4-phenylbutyric acid inhibits the reaction [bisphenol A results in decreased expression of CAT protein] (PMID 37691111)
- Chloroquine promotes the reaction [bisphenol A results in decreased expression of CAT mRNA] (PMID 36841186)
- Chloroquine promotes the reaction [bisphenol A results in decreased expression of CAT protein] (PMID 36841186)
- Sirolimus inhibits the reaction [bisphenol A results in decreased expression of CAT mRNA] (PMID 36841186)
- Sirolimus inhibits the reaction [bisphenol A results in decreased expression of CAT protein] (PMID 36841186)
- Tunicamycin promotes the reaction [bisphenol A results in decreased expression of CAT mRNA] (PMID 37691111)
- Tunicamycin promotes the reaction [bisphenol A results in decreased expression of CAT protein] (PMID 37691111)
- [[Biotin co-treated with Pantothenic Acid co-treated with INS protein co-treated with Dexamethasone co-treated with 1-Methyl-3-isobutylxanthine co-treated with Rosiglitazone] results in increased susceptibility to bisphenol A] which results in increased expression of CAV1 mRNA (PMID 35504463)
- [[Biotin co-treated with Pantothenic Acid co-treated with INS protein co-treated with Dexamethasone co-treated with 1-Methyl-3-isobutylxanthine co-treated with Rosiglitazone] results in increased susceptibility to bisphenol A] which results in increased expression of CAV2 mRNA (PMID 35504463)
- [[Biotin co-treated with Pantothenic Acid co-treated with INS protein co-treated with Dexamethasone co-treated with 1-Methyl-3-isobutylxanthine co-treated with Rosiglitazone] results in increased susceptibility to bisphenol A] which results in increased expression of CAVIN2 mRNA (PMID 35504463)
- [[Biotin co-treated with Pantothenic Acid co-treated with INS protein co-treated with Dexamethasone co-treated with 1-Methyl-3-isobutylxanthine co-treated with Rosiglitazone] results in increased susceptibility to bisphenol A] which results in decreased expression of CBL mRNA (PMID 35504463)
- [[Biotin co-treated with Pantothenic Acid co-treated with INS protein co-treated with Dexamethasone co-treated with 1-Methyl-3-isobutylxanthine co-treated with Rosiglitazone] results in increased susceptibility to bisphenol A] which results in decreased expression of CBLN2 mRNA (PMID 35504463)
- [[Biotin co-treated with Pantothenic Acid co-treated with INS protein co-treated with Dexamethasone co-treated with 1-Methyl-3-isobutylxanthine co-treated with Rosiglitazone] results in increased susceptibility to bisphenol A] which results in decreased expression of CCDC30 mRNA (PMID 35504463)
- [[Biotin co-treated with Pantothenic Acid co-treated with INS protein co-treated with Dexamethasone co-treated with 1-Methyl-3-isobutylxanthine co-treated with Rosiglitazone] results in increased susceptibility to bisphenol A] which results in increased expression of CCDC8 mRNA (PMID 35504463)
- [[Biotin co-treated with Pantothenic Acid co-treated with INS protein co-treated with Dexamethasone co-treated with 1-Methyl-3-isobutylxanthine co-treated with Rosiglitazone] results in increased susceptibility to bisphenol A] which results in decreased expression of CCDC80 mRNA (PMID 35504463)
- [[Biotin co-treated with Pantothenic Acid co-treated with INS protein co-treated with Dexamethasone co-treated with 1-Methyl-3-isobutylxanthine co-treated with Rosiglitazone] results in increased susceptibility to bisphenol A] which results in decreased expression of CCDC88C mRNA (PMID 35504463)
- [[Biotin co-treated with Pantothenic Acid co-treated with INS protein co-treated with Dexamethasone co-treated with 1-Methyl-3-isobutylxanthine co-treated with Rosiglitazone] results in increased susceptibility to bisphenol A] which results in decreased expression of CD14 mRNA (PMID 35504463)
- [[Biotin co-treated with Pantothenic Acid co-treated with INS protein co-treated with Dexamethasone co-treated with 1-Methyl-3-isobutylxanthine co-treated with Rosiglitazone] results in increased susceptibility to bisphenol A] which results in decreased expression of CD37 mRNA (PMID 35504463)
- [[Biotin co-treated with Pantothenic Acid co-treated with INS protein co-treated with Dexamethasone co-treated with 1-Methyl-3-isobutylxanthine co-treated with Rosiglitazone] results in increased susceptibility to bisphenol A] which results in decreased expression of CD53 mRNA (PMID 35504463)
- [[Biotin co-treated with Pantothenic Acid co-treated with INS protein co-treated with Dexamethasone co-treated with 1-Methyl-3-isobutylxanthine co-treated with Rosiglitazone] results in increased susceptibility to bisphenol A] which results in decreased expression of CD68 mRNA (PMID 35504463)
- [[Biotin co-treated with Pantothenic Acid co-treated with INS protein co-treated with Dexamethasone co-treated with 1-Methyl-3-isobutylxanthine co-treated with Rosiglitazone] results in increased susceptibility to bisphenol A] which results in decreased expression of CDC42BPA mRNA (PMID 35504463)
- [[Biotin co-treated with Pantothenic Acid co-treated with INS protein co-treated with Dexamethasone co-treated with 1-Methyl-3-isobutylxanthine co-treated with Rosiglitazone] results in increased susceptibility to bisphenol A] which results in decreased expression of CDH16 mRNA (PMID 35504463)
- [[Biotin co-treated with Pantothenic Acid co-treated with INS protein co-treated with Dexamethasone co-treated with 1-Methyl-3-isobutylxanthine co-treated with Rosiglitazone] results in increased susceptibility to bisphenol A] which results in decreased expression of CDK6 mRNA (PMID 35504463)
- [[Biotin co-treated with Pantothenic Acid co-treated with INS protein co-treated with Dexamethasone co-treated with 1-Methyl-3-isobutylxanthine co-treated with Rosiglitazone] results in increased susceptibility to bisphenol A] which results in decreased expression of CDKL2 mRNA (PMID 35504463)
- [[Biotin co-treated with Pantothenic Acid co-treated with INS protein co-treated with Dexamethasone co-treated with 1-Methyl-3-isobutylxanthine co-treated with Rosiglitazone] results in increased susceptibility to bisphenol A] which results in decreased expression of CDKL5 mRNA (PMID 35504463)
- [[Biotin co-treated with Pantothenic Acid co-treated with INS protein co-treated with Dexamethasone co-treated with 1-Methyl-3-isobutylxanthine co-treated with Rosiglitazone] results in increased susceptibility to bisphenol A] which results in decreased expression of CDYL2 mRNA (PMID 35504463)
- [[Biotin co-treated with Pantothenic Acid co-treated with INS protein co-treated with Dexamethasone co-treated with 1-Methyl-3-isobutylxanthine co-treated with Rosiglitazone] results in increased susceptibility to bisphenol A] which results in decreased expression of CELSR2 mRNA (PMID 35504463)
- [[Biotin co-treated with Pantothenic Acid co-treated with INS protein co-treated with Dexamethasone co-treated with 1-Methyl-3-isobutylxanthine co-treated with Rosiglitazone] results in increased susceptibility to bisphenol A] which results in decreased expression of CELSR3 mRNA (PMID 35504463)
- [[Biotin co-treated with Pantothenic Acid co-treated with INS protein co-treated with Dexamethasone co-treated with 1-Methyl-3-isobutylxanthine co-treated with Rosiglitazone] results in increased susceptibility to bisphenol A] which results in decreased expression of CEP126 mRNA (PMID 35504463)
- [[Biotin co-treated with Pantothenic Acid co-treated with INS protein co-treated with Dexamethasone co-treated with 1-Methyl-3-isobutylxanthine co-treated with Rosiglitazone] results in increased susceptibility to bisphenol A] which results in decreased expression of CEP85L mRNA (PMID 35504463)
- [[Biotin co-treated with Pantothenic Acid co-treated with INS protein co-treated with Dexamethasone co-treated with 1-Methyl-3-isobutylxanthine co-treated with Rosiglitazone] results in increased susceptibility to bisphenol A] which results in increased expression of CFAP276 mRNA (PMID 35504463)
- [[Biotin co-treated with Pantothenic Acid co-treated with INS protein co-treated with Dexamethasone co-treated with 1-Methyl-3-isobutylxanthine co-treated with Rosiglitazone] results in increased susceptibility to bisphenol A] which results in decreased expression of CHD7 mRNA (PMID 35504463)
- [[Biotin co-treated with Pantothenic Acid co-treated with INS protein co-treated with Dexamethasone co-treated with 1-Methyl-3-isobutylxanthine co-treated with Rosiglitazone] results in increased susceptibility to bisphenol A] which results in decreased expression of CHI3L1 mRNA (PMID 35504463)
- [[Biotin co-treated with Pantothenic Acid co-treated with INS protein co-treated with Dexamethasone co-treated with 1-Methyl-3-isobutylxanthine co-treated with Rosiglitazone] results in increased susceptibility to bisphenol A] which results in decreased expression of CHL1 mRNA (PMID 35504463)
- [[Biotin co-treated with Pantothenic Acid co-treated with INS protein co-treated with Dexamethasone co-treated with 1-Methyl-3-isobutylxanthine co-treated with Rosiglitazone] results in increased susceptibility to bisphenol A] which results in decreased expression of CHN2 mRNA (PMID 35504463)
- [[Biotin co-treated with Pantothenic Acid co-treated with INS protein co-treated with Dexamethasone co-treated with 1-Methyl-3-isobutylxanthine co-treated with Rosiglitazone] results in increased susceptibility to bisphenol A] which results in increased expression of CHPT1 mRNA (PMID 35504463)
- [[Biotin co-treated with Pantothenic Acid co-treated with INS protein co-treated with Dexamethasone co-treated with 1-Methyl-3-isobutylxanthine co-treated with Rosiglitazone] results in increased susceptibility to bisphenol A] which results in increased expression of CHRDL1 mRNA (PMID 35504463)
- [[Biotin co-treated with Pantothenic Acid co-treated with INS protein co-treated with Dexamethasone co-treated with 1-Methyl-3-isobutylxanthine co-treated with Rosiglitazone] results in increased susceptibility to bisphenol A] which results in increased expression of CHRNA5 mRNA (PMID 35504463)
- [[Biotin co-treated with Pantothenic Acid co-treated with INS protein co-treated with Dexamethasone co-treated with 1-Methyl-3-isobutylxanthine co-treated with Rosiglitazone] results in increased susceptibility to bisphenol A] which results in decreased expression of CHST15 mRNA (PMID 35504463)
- [[Biotin co-treated with Pantothenic Acid co-treated with INS protein co-treated with Dexamethasone co-treated with 1-Methyl-3-isobutylxanthine co-treated with Rosiglitazone] results in increased susceptibility to bisphenol A] which results in decreased expression of CIART mRNA (PMID 35504463)
- 4-phenylbutyric acid inhibits the reaction [bisphenol A results in decreased expression of CLDN1 mRNA] (PMID 37691111)
- 4-phenylbutyric acid inhibits the reaction [bisphenol A results in decreased expression of CLDN1 protein] (PMID 37691111)
- Tunicamycin promotes the reaction [bisphenol A results in decreased expression of CLDN1 mRNA] (PMID 37691111)
- Tunicamycin promotes the reaction [bisphenol A results in decreased expression of CLDN1 protein] (PMID 37691111)
- [[Biotin co-treated with Pantothenic Acid co-treated with INS protein co-treated with Dexamethasone co-treated with 1-Methyl-3-isobutylxanthine co-treated with Rosiglitazone] results in increased susceptibility to bisphenol A] which results in decreased expression of CLMN mRNA (PMID 35504463)
- [[Biotin co-treated with Pantothenic Acid co-treated with INS protein co-treated with Dexamethasone co-treated with 1-Methyl-3-isobutylxanthine co-treated with Rosiglitazone] results in increased susceptibility to bisphenol A] which results in decreased expression of CLOCK mRNA (PMID 35504463)
- [[Biotin co-treated with Pantothenic Acid co-treated with INS protein co-treated with Dexamethasone co-treated with 1-Methyl-3-isobutylxanthine co-treated with Rosiglitazone] results in increased susceptibility to bisphenol A] which results in decreased expression of CNOT6L mRNA (PMID 35504463)
- [[Biotin co-treated with Pantothenic Acid co-treated with INS protein co-treated with Dexamethasone co-treated with 1-Methyl-3-isobutylxanthine co-treated with Rosiglitazone] results in increased susceptibility to bisphenol A] which results in decreased expression of CNR1 mRNA (PMID 35504463)
- [[Biotin co-treated with Pantothenic Acid co-treated with INS protein co-treated with Dexamethasone co-treated with 1-Methyl-3-isobutylxanthine co-treated with Rosiglitazone] results in increased susceptibility to bisphenol A] which results in decreased expression of COL11A1 mRNA (PMID 35504463)
- [[Biotin co-treated with Pantothenic Acid co-treated with INS protein co-treated with Dexamethasone co-treated with 1-Methyl-3-isobutylxanthine co-treated with Rosiglitazone] results in increased susceptibility to bisphenol A] which results in decreased expression of COL12A1 mRNA (PMID 35504463)
- [[Biotin co-treated with Pantothenic Acid co-treated with INS protein co-treated with Dexamethasone co-treated with 1-Methyl-3-isobutylxanthine co-treated with Rosiglitazone] results in increased susceptibility to bisphenol A] which results in decreased expression of COL18A1 mRNA (PMID 35504463)
- [[Biotin co-treated with Pantothenic Acid co-treated with INS protein co-treated with Dexamethasone co-treated with 1-Methyl-3-isobutylxanthine co-treated with Rosiglitazone] results in increased susceptibility to bisphenol A] which results in decreased expression of COL27A1 mRNA (PMID 35504463)
- [[Biotin co-treated with Pantothenic Acid co-treated with INS protein co-treated with Dexamethasone co-treated with 1-Methyl-3-isobutylxanthine co-treated with Rosiglitazone] results in increased susceptibility to bisphenol A] which results in decreased expression of COL4A1 mRNA (PMID 35504463)
- [[Biotin co-treated with Pantothenic Acid co-treated with INS protein co-treated with Dexamethasone co-treated with 1-Methyl-3-isobutylxanthine co-treated with Rosiglitazone] results in increased susceptibility to bisphenol A] which results in decreased expression of COL4A2 mRNA (PMID 35504463)
- [[Biotin co-treated with Pantothenic Acid co-treated with INS protein co-treated with Dexamethasone co-treated with 1-Methyl-3-isobutylxanthine co-treated with Rosiglitazone] results in increased susceptibility to bisphenol A] which results in decreased expression of COL4A4 mRNA (PMID 35504463)
- [[Biotin co-treated with Pantothenic Acid co-treated with INS protein co-treated with Dexamethasone co-treated with 1-Methyl-3-isobutylxanthine co-treated with Rosiglitazone] results in increased susceptibility to bisphenol A] which results in decreased expression of COL4A6 mRNA (PMID 35504463)
- [[Biotin co-treated with Pantothenic Acid co-treated with INS protein co-treated with Dexamethasone co-treated with 1-Methyl-3-isobutylxanthine co-treated with Rosiglitazone] results in increased susceptibility to bisphenol A] which results in decreased expression of COL7A1 mRNA (PMID 35504463)
- [[Biotin co-treated with Pantothenic Acid co-treated with INS protein co-treated with Dexamethasone co-treated with 1-Methyl-3-isobutylxanthine co-treated with Rosiglitazone] results in increased susceptibility to bisphenol A] which results in increased expression of CORO2B mRNA (PMID 35504463)
- [[Biotin co-treated with Pantothenic Acid co-treated with INS protein co-treated with Dexamethasone co-treated with 1-Methyl-3-isobutylxanthine co-treated with Rosiglitazone] results in increased susceptibility to bisphenol A] which results in decreased expression of COXFA4L2 mRNA (PMID 35504463)
- [[Biotin co-treated with Pantothenic Acid co-treated with INS protein co-treated with Dexamethasone co-treated with 1-Methyl-3-isobutylxanthine co-treated with Rosiglitazone] results in increased susceptibility to bisphenol A] which results in decreased expression of CPQ mRNA (PMID 35504463)
- [[Biotin co-treated with Pantothenic Acid co-treated with INS protein co-treated with Dexamethasone co-treated with 1-Methyl-3-isobutylxanthine co-treated with Rosiglitazone] results in increased susceptibility to bisphenol A] which results in decreased expression of CSNK1G1 mRNA (PMID 35504463)
- [[Biotin co-treated with Pantothenic Acid co-treated with INS protein co-treated with Dexamethasone co-treated with 1-Methyl-3-isobutylxanthine co-treated with Rosiglitazone] results in increased susceptibility to bisphenol A] which results in decreased expression of CTDSPL mRNA (PMID 35504463)
- [[Biotin co-treated with Pantothenic Acid co-treated with INS protein co-treated with Dexamethasone co-treated with 1-Methyl-3-isobutylxanthine co-treated with Rosiglitazone] results in increased susceptibility to bisphenol A] which results in decreased expression of CTHRC1 mRNA (PMID 35504463)
- [[Biotin co-treated with Pantothenic Acid co-treated with INS protein co-treated with Dexamethasone co-treated with 1-Methyl-3-isobutylxanthine co-treated with Rosiglitazone] results in increased susceptibility to bisphenol A] which results in decreased expression of CTSS mRNA (PMID 35504463)
- [[Biotin co-treated with Pantothenic Acid co-treated with INS protein co-treated with Dexamethasone co-treated with 1-Methyl-3-isobutylxanthine co-treated with Rosiglitazone] results in increased susceptibility to bisphenol A] which results in decreased expression of CUBN mRNA (PMID 35504463)
- [[Biotin co-treated with Pantothenic Acid co-treated with INS protein co-treated with Dexamethasone co-treated with 1-Methyl-3-isobutylxanthine co-treated with Rosiglitazone] results in increased susceptibility to bisphenol A] which results in increased expression of CYB5A mRNA (PMID 35504463)
- [[Biotin co-treated with Pantothenic Acid co-treated with INS protein co-treated with Dexamethasone co-treated with 1-Methyl-3-isobutylxanthine co-treated with Rosiglitazone] results in increased susceptibility to bisphenol A] which results in decreased expression of CYP24A1 mRNA (PMID 35504463)
- [[Biotin co-treated with Pantothenic Acid co-treated with INS protein co-treated with Dexamethasone co-treated with 1-Methyl-3-isobutylxanthine co-treated with Rosiglitazone] results in increased susceptibility to bisphenol A] which results in decreased expression of DAB2IP mRNA (PMID 35504463)
- [[Biotin co-treated with Pantothenic Acid co-treated with INS protein co-treated with Dexamethasone co-treated with 1-Methyl-3-isobutylxanthine co-treated with Rosiglitazone] results in increased susceptibility to bisphenol A] which results in decreased expression of DCC mRNA (PMID 35504463)
- [[Biotin co-treated with Pantothenic Acid co-treated with INS protein co-treated with Dexamethasone co-treated with 1-Methyl-3-isobutylxanthine co-treated with Rosiglitazone] results in increased susceptibility to bisphenol A] which results in decreased expression of DDI2 mRNA (PMID 35504463)
- 4-phenylbutyric acid inhibits the reaction [bisphenol A results in increased expression of DDIT3 mRNA] (PMID 37691111)
- 4-phenylbutyric acid inhibits the reaction [bisphenol A results in increased expression of DDIT3 protein] (PMID 37691111)
- Chloroquine promotes the reaction [bisphenol A results in increased expression of DDIT3 mRNA] (PMID 36841186)
- Chloroquine promotes the reaction [bisphenol A results in increased expression of DDIT3 protein] (PMID 36841186)
- Sirolimus inhibits the reaction [bisphenol A results in increased expression of DDIT3 mRNA] (PMID 36841186)
- Sirolimus inhibits the reaction [bisphenol A results in increased expression of DDIT3 protein] (PMID 36841186)
